MNXR116403: 3,3',5'-triiodo-L-thyronine 5'-deiodinase

Reaction: 3,3',5'-triiodo-L-thyronine (MNXM1102093) + a reduced two electron carrier (MNXM36) = iodide (MNXM1371248) + 3,3'-diiodo-L-thyronine (MNXM732211) + Acceptor (MNXM8975)
Not balanced or not checked.
EC numbers: 1.21.99.4 (thyroxine 5'-deiodinase); 1.97.1.10 (Transferred entry: 1.21.99.4)

The same reaction in each source database:
- MetaCyc RXN-10604: 3,3',5'-triiodo-L-thyronine + a reduced two electron carrier => 3,3'-diiodothyronine + iodide + an oxidized electron carrier + H+
- ModelSEED rxn20959 (3,3',5'-triiodo-L-thyronine 5'-deiodinase; RXN-10604.c): 3,3',5'-Triiodo-L-thyronine + Donor-H2 = H+ + I- + Acceptor + 2-amino-3-[4-(4-hydroxy-3-iodophenoxy)-3-iodophenyl]propanoic acid
- ModelSEED rxn20960 (3,3',5'-triiodo-L-thyronine 5'-deiodinase; RXN-10604.e): 3,3',5'-Triiodo-L-thyronine + Donor-H2 = H+ + I- + Acceptor + 2-amino-3-[4-(4-hydroxy-3-iodophenoxy)-3-iodophenyl]propanoic acid
- ModelSEED rxn20961 (3,3',5'-triiodo-L-thyronine 5'-deiodinase; RXN-10604.r): 3,3',5'-Triiodo-L-thyronine + Donor-H2 = H+ + I- + Acceptor + 2-amino-3-[4-(4-hydroxy-3-iodophenoxy)-3-iodophenyl]propanoic acid
